Organism: Homo sapiens
Category: Metabolite Pathway / Drug Action

Description:
Bilastine is a peripheral histamine H1-antagonist used to treat seasonal allergic rhinitis and chronic spontaneous urticaria. H1-antihistamines interfere with the agonist action of histamine at the H1 receptor and are administered to attenuate inflammatory process in order to treat conditions such as allergic rhinitis, allergic conjunctivitis, and urticaria. H1-antihistamines act on H1 receptors in T-cells to inhibit the immune response, in blood vessels to constrict dilated blood vessels, and in smooth muscles of lungs and intestines to relax those muscles. H1-antihistamines interfere with the agonist action of histamine at the H1 receptor and are administered to attenuate inflammatory process in order to treat conditions such as allergic rhinitis, allergic conjunctivitis, and urticaria. Reducing the activity of the NF-κB immune response transcription factor through the phospholipase C and the phosphatidylinositol (PIP2) signalling pathways also decreases antigen presentation and the expression of pro-inflammatory cytokines, cell adhesion molecules, and chemotactic factors. Furthermore, lowering calcium ion concentration leads to increased mast cell stability which reduces further histamine release. First-generation antihistamines readily cross the blood-brain barrier and cause sedation and other adverse central nervous system (CNS) effects (e.g. nervousness and insomnia). Second-generation antihistamines are more selective for H1-receptors of the peripheral nervous system (PNS) and do not cross the blood-brain barrier. Consequently, these newer drugs elicit fewer adverse drug reactions.

Proteins:
Nuclear factor NF-kappa-B p105 subunit (NFKB1, P19838); Inositol 1,4,5-trisphosphate receptor type 1 (ITPR1, Q14643); Protein kinase C alpha type (PRKCA, P17252); Voltage-dependent P/Q-type calcium channel subunit alpha-1A (CACNA1A, O00555); Voltage-dependent L-type calcium channel subunit beta-1 (CACNB1, Q02641); Voltage-dependent calcium channel subunit alpha-2/delta-2 (CACNA2D2, Q9NY47); Histamine H1 receptor (HRH1, P35367); Phospholipase

Genes in the diagram:
PRKCB, GNAQ, PLCB1

Compounds and other labels in the diagram:
Antigen; Bilastine; Calcium; diacylglycerol; Histamine; Inhibition; Inositol 1,4,5-trisphosphate; Phosphatidylinositol 4,5-bisphosphate; Protein

References:
PMID 22035879, PMID 7913608, PMID 2174351, PMID 31869110, PMID 11118617, PMID 10760467, PMID 9628581, PMID 7945203, PMID 7852357, PMID 7500840, PMID 11176968, PMID 10049321, PMID 8898206, PMID 1385409, PMID 1309651, PMID 7916667, PMID 9880589, PMID 10766861, PMID 10762351

Pathway: Bilastine H1-Antihistamine Immune Response Action Pathway (SMP0175116, PW176803)